UCHL1 (Homo sapiens): relations recorded in Comparative Toxicogenomics Database
Pathway Commons computed the links between genes from records about chemicals. Many just mean that two genes share a chemical or a treatment in the cited papers.

UCHL1 controls expression of FN1 [PMID 33040242]; ITGB1 [PMID 33040242]; SERPINE1.
UCHL1 has its expression controlled by ERRFI1 [PMID 28688920]; NNAT [PMID 34193770]; NOG [PMID 27188386]; PPARA [PMID 19710929].
UCHL1 has its state changed by OGA.
UCHL1 is affected by 1,2-naphthoquinone [PMID 24582816]; 5-aza-2'-deoxycytidine [PMID 18666234, 19194470, 21856257, 33040242]; Arsenic [PMID 32525701]; Arsenic Trioxide [PMID 15725085]; Copper [PMID 20875833, 22465980]; Cuprizon [PMID 34122009]; Licochalcone B [PMID 33647349]; N-methyl-N'-nitro-N-nitrosoguanidine [PMID 12634122]; Tungsten carbide [PMID 23052192]; Vitamin E [PMID 19244175]; acrylamide [PMID 32763439]; aflatoxin B1 [PMID 27153756]; aflatoxin M1 [PMID 30928695]; all-trans-retinoic acid [PMID 33167477]; antimycin A [PMID 33512557]; aristolochic acid A [PMID 33212167]; arsenite(3-) [PMID 23974009]; azoxystrobin [PMID 33512557]; benzatropine [PMID 34122009]; benzo[a]pyrene [PMID 21569818, 21871943, 22610609, 27901495, 32417428]; bisphenol A [PMID 37567409]; bisphenol F [PMID 34186270]; cadmium atom [PMID 33040242]; cadmium dichloride [PMID 24419708, 26472689]; cannabidiol [PMID 34122009].
UCHL1 is affected by chloropicrin [PMID 26352163]; cobalt atom [PMID 23052192]; cocaine [PMID 12629581]; copper(II) oxide [PMID 25470785]; copper(II) sulfate [PMID 19549813]; cyclosporin A [PMID 27989131, 33631201]; daidzein [PMID 16963248]; deguelin [PMID 33512557]; dexamethasone [PMID 25047013]; diallyl trisulfide [PMID 19550292]; dioxygen [PMID 32371398]; dorsomorphin [PMID 27188386]; doxorubicin [PMID 29385562, 29803840]; entinostat [PMID 33040242]; enzyme inhibitor [PMID 23301498]; genistein [PMID 16963248]; glutathione [PMID 24582816]; glycitein [PMID 16963248]; hydrogen peroxide [PMID 20044591]; ivermectin [PMID 32959892]; lidocaine [PMID 34193770]; mercury dibromide [PMID 26272509, 27188386]; methylmercury chloride [PMID 20061341, 23179753, 26272509, 27188386, 28001369]; methylmercury compound [PMID 26558469]; p-chloromercuribenzoic acid [PMID 26272509, 27188386].
UCHL1 is affected by paracetamol [PMID 21420995, 26690555]; phenethyl isothiocyanate; phenylmercury acetate [PMID 26272509, 27188386]; pinosylvin [PMID 23333577]; pirinixic acid [PMID 19710929]; sodium arsenite [PMID 16014739, 21281968, 25199682, 25270620]; sodium chromate [PMID 28688920]; sunitinib [PMID 31533062]; tebufenpyrad [PMID 33512557]; trichostatin A [PMID 18666234, 33040242]; valproic acid [PMID 15901671, 19136453, 21427059, 22982570, 23179753, 25979313 and 4 more].